CDP ribitol pyrophosphorylase (D-ribitol-5-phosphate cytidylyltransferase, ispd, UniProt A0JPF9)

Organism: Danio rerio
EC: 2.7.7.40

Function
Cytidylyltransferase required for protein O-linked mannosylation (PubMed:22522421). Catalyzes the formation of CDP-ribitol nucleotide sugar from D-ribitol 5-phosphate (By similarity). CDP-ribitol is a substrate of FKTN during the biosynthesis of the phosphorylated O-mannosyl trisaccharide (N-acetylgalactosamine-beta-3-N-acetylglucosamine-beta-4-(phosphate-6-)mannose), a carbohydrate structure present in alpha-dystroglycan (DAG1), which is required for binding laminin G-like domain-containing extracellular proteins with high affinity (By similarity). Shows activity toward other pentose phosphate sugars and mediates formation of CDP-ribulose or CDP-ribose using CTP and ribulose-5-phosphate or ribose-5-phosphate, respectively (By similarity). Not Involved in dolichol production (By similarity).

Reactions catalysed
D-Ribitol 5-phosphate + Cytidine triphosphate <=> Pyrophosphate + CDP-ribitol